One subsystem of Published model iCR744, a genome-scale metabolic model of an organism that the file does not name: 1 reaction and 1 gene.
The model file names no subsystems; reactions are grouped by the subsystem or pathway that their identifiers have in BiGG, VMH, KEGG or MetaCyc, so a group may be only a fragment of its pathway.

- atp + co1dam + h -> adcobdam + pppi in the cytoplasm. cob(I)yrinic acid a,c-diamide adenosyltransferase (EC 2.5.1.17), encoded by Rfer_2618.

Subsystem: Porphyrin and chlorophyll metabolism